Tetrahydrofolate interconversion in Phytoplasma mali (strain AT)

Class: One-carbon metabolism

Member: Serine hydroxymethyltransferase, gene glyA (ATP_00142), UniProt B3R0G5, EC 2.1.2.1
  (6R)-5,10-methylene-5,6,7,8-tetrahydrofolate + glycine + H2O = (6S)-5,6,7,8-tetrahydrofolate + L-serine [RHEA:15481]
  Cofactors: pyridoxal 5'-phosphate
  Location: Cytoplasm
  Evidence for the pathway: by sequence model
